Reaction: Pyruvate + L-Ornithine <-> L-Alanine + 3,4-Dihydro-2H-Pyrrole-2-carboxylate (SABIO-RK)

Rattus norvegicus: ornithine aminotransferase (EC 2.6.1.13), Oat (P04182). Source: Purification and Properties of Rat Liver Ornithine delta-Transaminase (PMID 14284729).
  L-Ornithine + Pyruvate => L-Alanine + 3,4-Dihydro-2H-Pyrrole-2-carboxylate; tissue liver; rate law Michaelis-Menten; pH 7.1, 37 °C; concentration(Pyruvate) 0 to 0.00375 M, concentration(L-Ornithine) 0.035 M, Km(Pyruvate) 0.022 M, Vmax 4.75e-06 mol s^-1 g^-1, concentration(unknown compound) 0.08 mg/ml
  L-Ornithine + Pyruvate => L-Alanine + 3,4-Dihydro-2H-Pyrrole-2-carboxylate; tissue liver; rate law Michaelis-Menten; pH 7.1, 37 °C; Km(L-Ornithine) 0.0017 M, Vmax 4.75e-06 mol s^-1 g^-1, concentration(Pyruvate) 0.07 M, concentration(unknown compound) 0.06 mg/ml, concentration(L-Ornithine) 0 to 0.035 M